Receptor: PTGFRN
Organism: Homo sapiens
Protein name: Prostaglandin F2 receptor negative regulator

Ligands in cell-cell communication lists:
- CDH6 (Cadherin-6): listed by Cellinker (via LIANA), NicheNet v2
- IGSF3 (Immunoglobulin superfamily member 3): listed by Cellinker (via LIANA), NicheNet v2